2-5A
KEGG compound C20935
Also called: 2',5'-Oligoadenylate 5'-triphosphate

Properties
- Formula: H4O7P2(C10H12N5O6P)n

Reactions
- n ATP <=> 2-5A + (n-1) Diphosphate (R10910, EC 2.7.7.84)

Pathways
- Hepatitis C (map05160)
- Herpes simplex virus 1 infection (map05168)

Networks
- Hepatitis C virus (HCV) (nt06163)
- Herpes simplex virus 1 (HSV-1) (nt06168)
- Influenza A virus (IAV) (nt06170)
- Hepatocellular carcinoma (nt06263)
- NLR signaling (nt06521)

Comment
- Generic compound in reaction hierarchy
- pppA2'p5'A2'p5'A (n=3)

Cross-references
- PubChem: 254741397
